A lipid-related gene of Arabidopsis thaliana (LIPID MAPS Proteome Database).

EC Number: 3.1.1.-
Similarity: Belongs to the 'GDSL' lipolytic enzyme family. {ECO:0000305}.
Subcellular Location: Secreted {ECO:0000305}.
GO function: hydrolase activity, acting on ester bonds (IEA)
GO process: lipid catabolic process (IEA)
GO component: extracellular region (IEA)
Domains: Lipase, GDSL

Together, these records describe AT3G27950, GDSL esterase/lipase (Arabidopsis thaliana).